Reaction: Acyl-CoA + 1-Alkyl-sn-glycero-3-phosphate <-> Coenzyme A + 1-Alkyl-2-acyl-sn-glycero-3-phosphate (SABIO-RK)